5-phospho-alpha-D-ribose 1-diphosphate biosynthesis in Thiobacillus denitrificans (strain ATCC 25259 / T1)

Class: Metabolic intermediate biosynthesis

Sub-pathway: 5-phospho-alpha-D-ribose 1-diphosphate from D-ribose 5-phosphate (route II)
Step 3 of 3: Ribose 1,5-bisphosphate phosphokinase PhnN, gene phnN (Tbd_2289), UniProt Q3SGK8, EC 2.7.4.23
  alpha-D-ribose 1,5-bisphosphate + ATP = 5-phospho-alpha-D-ribose 1-diphosphate + ADP [RHEA:20109]
  Function: Catalyzes the phosphorylation of ribose 1,5-bisphosphate to 5-phospho-D-ribosyl alpha-1-diphosphate (PRPP).
  Evidence for the pathway: by sequence model
